S-(2-hydroxyacyl)glutathione (Homo sapiens): relations recorded in HumanCyc
Pathway Commons derived these pairs by rule from the database's reactions. Any PMIDs belong to those reactions, and may not test the pair.

S-(2-hydroxyacyl)glutathione is used to produce 2-hydroxy carboxylic acid; glutathionate(1-).